BRSK2: pathway-derived functional interactions
Reactome functional interaction network. Organism: Homo sapiens.

BRSK2 acts on [activation] MAP2, MAPT.
BRSK2 is acted on by [activation] CAB39, STK11, STRADA, STRADB.